signal peptidase I
EC 3.4.21.89
Class: Hydrolases > Acting on peptide bonds (peptidases) > Serine endopeptidases
Also called: leader peptidase I; signal proteinase; Escherichia coli leader peptidase; eukaryotic signal peptidase; eukaryotic signal proteinase; leader peptidase; leader peptide hydrolase; leader proteinase; signal peptidase; pilin leader peptidase; SPC; prokaryotic signal peptidase; prokaryotic leader peptidase; HOSP; prokaryotic signal proteinase; propeptidase; PuIO prepilin peptidase; signal peptide hydrolase; signal peptide peptidase; signalase; bacterial leader peptidase 1

## Reaction
  Cleavage of hydrophobic, N-terminal signal or leader sequences

## Comment
  The enzyme is found in bacterial membranes and in chloroplast thylakoid membranes. Unaffected by inhibitors of most serine peptidases, but site-directed mutagenesis implicates a Ser/Lys catalytic dyad in activity [1,3]. Hydrolyses a single bond -Ala!Ala- in M13 phage procoat protein, producing free signal peptide and coat protein. Formerly included in EC 3.4.99.36. Eukaryote signal peptidases that may have somewhat different specificity are known from the endoplasmic reticulum membrane [4] and mitochondrial inner membrane [2]. Type example of peptidase family S26

## Orthologs
  signal peptidase I (lepB, K03100): Arabidopsis Plsp2A, TPP, PLSP1; E. coli lepB
  signal peptidase I (SEC11, sipW, K13280): human SEC11A, SEC11C; budding yeast SEC11; Arabidopsis AT1G52600, AT3G15710

## History
  EC 3.4.21.89 created 1984 as EC 3.4.99.36, transferred 1995 to EC 3.4.21.89

## References
  Black MT. Evidence that the catalytic activity of prokaryote leader peptidase depends upon the operation of a serine-lysine catalytic dyad. J Bacteriol 175:4957-61 (1993) PMID:8394311
  Nunnari J et al. A mitochondrial protease with two catalytic subunits of nonoverlapping specificities. Science 262:1997-2004 (1993) PMID:8266095
  Tschantz WR et al. A serine and a lysine residue implicated in the catalytic mechanism of the Escherichia coli leader peptidase. J Biol Chem 268:27349-54 (1993) PMID:8262975
  Lively MO et al. Eukaryote microsomal signal peptidases. Methods Enzymol 244:301-14 (1994) PMID:7845216
  Tschantz WR and Dalbey RE. Bacterial leader peptidase 1. Methods Enzymol 244:285-301 (1994) PMID:7845215
  Chaal BK et al. Characterization of a cDNA encoding the thylakoidal processing peptidase from Arabidopsis thaliana. Implications for the origin and catalytic mechanism of the enzyme. J Biol Chem 273:689-92 (1998) PMID:9422718
  Inoue K et al. Complete maturation of the plastid protein translocation channel requires a type I signal peptidase. J Cell Biol 171:425-30 (2005) PMID:16275749
